Kulyashov2020 - Genome-Scale Metabolic Model for Geobacillus icigianus (BioModels BIOMD0000001091): Toluene degradation
Organism: Geobacillus icigianus
1 reaction and 4 genes.
The model assigns no subsystems; reactions are grouped by the KEGG pathway of their KEGG reaction, so a group may be only a fragment of its pathway.

reaction | equation | compartment | EC | gene rule | PMID
(3S)-3-Hydroxyacyl-CoA:NAD+ oxidoreductase | (Hydroxymethylphenyl)succinyl-CoA + NAD <=> Benzoylsuccinyl-CoA + H+ + NADH | cytosol | 1.1.1.35 | EP10_12560 and EP10_03770 and KFX35510.1 and EP10_17485 | -